Relations of Homo sapiens CCL21 in Comparative Toxicogenomics Database, through Pathway Commons
This database curates links between chemicals and genes. Its gene-to-gene pairs are inferred by rule, often only because both genes are linked to the same chemical, so the cited papers may not show a direct effect.

CCL21 has its state changed by AKR1C3 [PMID 21910479, 33491125]; AKR7A2 [PMID 21910479, 33491125]; ALB [PMID 11961005, 33491125]; ALOX5 [PMID 10698703, 33491125]; AOC3 [PMID 16081681, 33491125]; APP [PMID 12192006, 24276282, 33491125]; ATP7A [PMID 29058724, 33491125]; CAT [PMID 7491977, 9825118, 11297530, 11641398, 18930813, 19231354 and 7 more]; CSF2 [PMID 33491125, 37871686]; CYP1A1 [PMID 25061110, 33491125]; CYP1A2 [PMID 25061110, 33491125]; CYP2C9 [PMID 25061110, 33491125]; CYP2D6 [PMID 25061110, 33491125]; CYP2E1 [PMID 25061110, 33491125]; CYP3A4 [PMID 25061110, 33491125]; CYP4A11 [PMID 25061110, 33491125]; DCXR [PMID 28595002, 33491125]; GPX1 [PMID 8824885, 33491125]; HTN3 [PMID 18975018, 33491125]; IAPP [PMID 23793354, 33491125]; IFNG [PMID 24518246, 33491125]; IGF1 [PMID 22843358, 33491125]; IL13 [PMID 24518246, 33491125]; IL1B [PMID 10802230, 33491125]; INS [PMID 22031853, 33491125].
CCL21 has its state changed by NQO1 [PMID 9343371, 15044633, 33491125]; POR [PMID 20561902, 21215309, 25061110, 27558805, 29058724, 33491125]; PRDX1 [PMID 33491125]; PRKCD [PMID 25523949, 33491125]; PRNP [PMID 17112476, 33491125]; SIRT6 [PMID 33491125, 36356655]; SLC45A4 [PMID 29058724, 33491125]; SNCA [PMID 33491125]; SOD1 [PMID 8824885, 33491125]; SOD2 [PMID 10464329, 11297530, 12538496, 16162655, 16910777, 18930813 and 5 more]; TNF [PMID 7534305, 9374527, 10802230, 12723939, 19608869, 20978231 and 1 more]; VEGFA [PMID 31162603, 33491125].
CCL21 is affected by 1-nitropyrene [PMID 19428942]; 17beta-estradiol [PMID 18692832]; Arsenic [PMID 19962721, 24675094]; aflatoxin B1 [PMID 27153756]; benzo[a]pyrene [PMID 27901495]; bis(2-chloroethyl) sulfide [PMID 33491125]; bromoacetate [PMID 19753638]; capecitabine [PMID 36183961]; dihydroxyacetone [PMID 32506039]; disodium selenite [PMID 18175754]; doxorubicin [PMID 29803840]; fluoride salt [PMID 19962721]; fragrance [PMID 24768652]; hydrogen peroxide [PMID 33491125]; iron(2+) sulfate (anhydrous) [PMID 19428942]; lipopolysaccharide [PMID 22777745]; methotrexate [PMID 17400583]; nickel atom [PMID 24768652, 25583101]; propanal [PMID 26079696]; silicon dioxide [PMID 19428942]; usnic acid [PMID 21953288, 22777745]; valproic acid [PMID 29154799]; zearalenone [PMID 27757495, 34933075]; zinc molecular entity [PMID 24035972].